A pathway in Homo sapiens.

Interactions:
- NR1D2 -| IL6
- NR1D2 -| NPAS2
- NR1D2 -| (CLOCK, ARNTL (BMAL1))
- NPAS2 -> NOTCH1
- NOTCH1 -> (BMP1 (BMP2), BMP2 (BMP3), BMP4, BMP5, BMP6)
- (BMP1 (BMP2), BMP2 (BMP3), BMP4, BMP5, BMP6) -> SMAD5
- (CLOCK, ARNTL (BMAL1)) -| BHLHE40
- (CLOCK, ARNTL (BMAL1)) -| BHLHE41
- (CLOCK, ARNTL (BMAL1)) -| IL3
- (CLOCK, ARNTL (BMAL1)) -> (BMP1 (BMP2), BMP2 (BMP3), BMP4, BMP5, BMP6)
- BHLHE41 -| NPAS2
- IL3 -> LEP
- LEP -> (CLOCK, ARNTL (BMAL1))
- LEP -| VCP
- LEP -> BECN1
- VCP -> (BMP1 (BMP2), BMP2 (BMP3), BMP4, BMP5, BMP6)
- BECN1 -| BCL2
- BECN1 -> OPG (TNFRSF11B)
- BECN1 -> RUNX2
- RUNX2 -> OPG (TNFRSF11B)
- RUNX2 -> RANK (TNFSF11)
- RANK (TNFSF11) binds RANKL (TNFRSF11A) (inhibited by OPG (TNFRSF11B))
- RANKL (TNFRSF11A) -> AMPK (PRKAA2)
- RANKL (TNFRSF11A) -| MTOR
- AMPK (PRKAA2) -| (PER1, CRY1)
- AMPK (PRKAA2) -> ULK1:ATG13:RB1CC1:ATG101 complex
- AMPK (PRKAA2) -| MTOR
- AMPK (PRKAA2) -> BECN1:PIK3C3:AMBRA1:P115 (ARHGAP4) complex
- (PER1, CRY1) -| PTH
- ULK1:ATG13:RB1CC1:ATG101 complex -> ATG5
- MTOR -| ULK1:ATG13:RB1CC1:ATG101 complex
- MTOR -| BECN1:PIK3C3:AMBRA1:P115 (ARHGAP4) complex
- RORB -| NPAS2
- CHRD -| (BMP1 (BMP2), BMP2 (BMP3), BMP4, BMP5, BMP6) (PMID 30400042)
- CLOCK -> PER1
- NFATC1 binds E Box + BECN1:PIK3C3:AMBRA1:P115 (ARHGAP4) complex
- E Box -> (PER1, CRY1)
- E Box -> Rev-Erb (CRY1)
- Rev-Erb (CRY1) -| CX3CR1 (CRY1)
- Rev-Erb (CRY1) -| MMP9 (CRY1)
- CX3CR1 (CRY1) -> RANK (TNFSF11)
- MMP9 (CRY1) -> RANK (TNFSF11)
- DRAM2 -> ULK1:ATG13:RB1CC1:ATG101 complex
- VCP -| CRY1
- CRY1 -| ARNTL (BMAL1)
- PLEKHM1 -> vesicle
- vesicle -> vesicle (dashed line)
- MAP1LC3A -> MAP1LC3B (catalysed by ATG16L1, ATG4C)
- (SMAD8 (SMAD9), SMAD5, SMAD1, SMAD4) -> BECN1
- (SMAD8 (SMAD9), SMAD5, SMAD1, SMAD4) -> RUNX2
- (SMAD8 (SMAD9), SMAD5, SMAD1, SMAD4) -> SP7
- AMBRA1 -> ATG5
- TRAF6 binds RANK (TNFSF11)
- TRAF6 -> ATG7
- ATG7 -> ATG5
- AKT1 -| PTH
- PTH -> BMPR2
- BMPR2 <-> LRP5
- LRP5 -| SOST [extracellular region]; SOST [extracellular region] -| LRP5
- SOST [extracellular region] -> WNT10B
- SOST [extracellular region] -> WNT5A
- SOST [extracellular region] -| BMP
- SOST [extracellular region] -| MEPE [extracellular region]; MEPE [extracellular region] -| SOST [extracellular region]
- SOST [extracellular region] -> CTSK [extracellular region]
- WNT5A -> WNT10B
- WNT5A -> WNT16
- WNT5A -> IGF1 [extracellular region]
- WNT16 -| WNT5A
- IGF1 [extracellular region] -| WNT10B
- IGF1 [extracellular region] -> CT-1 (CTF1)
- BMP -| SEMA3A
- BMP -> RUNX2
- SEMA3A -| BMPR2
- SEMA3A is linked to SEMA4D
- MEPE [extracellular region] => MEPE
- MEPE -> BMP
- LAMP2 -> RANK (TNFSF11)
- LAMP2 -> SQSTM1
- SQSTM1 -| VCP
- IL1/4/6/7 (TNFSF11) -> RANK (TNFSF11)
- TNF-a (TNFSF11) -> RANK (TNFSF11)
- (ATG5, ATG16L1, ATG12) -| SQSTM1
- CALCA -| PTH
- CALCA -| S1P
- S1P -> NFATC1 [extracellular region]
- NFATC1 [extracellular region] -> CSF1 [extracellular region]
- CSF1 [extracellular region] -> RANK (TNFSF11)
- CSF1 [extracellular region] -> Osteoclastogenesis
- CSF1 [extracellular region] -| SOST [extracellular region]
- CSF1 [extracellular region] -> CTSK [extracellular region]
- IL3,6,7 -> JAK2
- JAK2 -| ATG10
- ATG10 -> ATG12
- HMGB1 -> RANK (TNFSF11)
- HMGB1 -| JAK2
- SERPINF1 -> LRP5
- CTHRC1 -| WNT5A
- ATG4 (ATG7) -> MAP1LC3B
- FYCO1 binds MAP1LC3B
- ATG3 -> SQSTM1
- NOTCH1 -> WNT16
- WNT10a (WNT5A) -> WNT6 (WNT5A)
- WNT6 (WNT5A) -| BMPR2
- WNT6 (WNT5A) -> WNT5A
- EFNB2 -> NFATC1 [extracellular region]
- DKK1 [extracellular region] -| WNT16
- TGFB1 [extracellular region] -> RUNX2
- TRAP (TRAP1) [extracellular region] <-> RANKL (TNFRSF11A)
- TRAP (TRAP1) [extracellular region] -| CTSK [extracellular region]
- PTH -| SOST [extracellular region]
- PTH -> Osteogenesis [extracellular region]

Also drawn, without a connecting line: BMP7 (BMP6)

Genes and proteins (80): CLOCK, BMAL1, PER1, CRY1, MTOR, ULK1, ATG13, NFATC1, ATG5, ATG16L1, ATG12, BECN1, TNFRSF11A, RB1CC1, PIK3C3, ATG101, TNFRSF11B, TNFSF11, AMBRA1, CTSK, ARHGAP4, SMAD9, SMAD5, SMAD1, PRKAA2, BMP2, LAMP2, WNT16, SEMA3A, WNT5A, TRAP1, MAP1LC3A, MAP1LC3B, IGF1, DKK1, SEMA4D, WNT10B, CTHRC1, EFNB2, CTF1, TGFB1, RUNX2, LEP, RORB, NPAS2, NR1D2, BHLHE40, BHLHE41, NOTCH1, BCL2, VCP, FYCO1, PLEKHM1, DRAM2, BMP3, BMP4, BMPR2, BMP5, BMP6, CALCA, SMAD4, SERPINF1, PTH, CSF1, JAK2, LRP5, CHRD, MEPE, AKT1, ATG10, HMGB1, SQSTM1, IL3, IL6, ATG7, SOST, ATG4C, ATG3, TRAF6, SP7

Metabolites: S1P, BMP

This is the pathway: Clock-controlled autophagy in bone metabolism
Homo sapiens pathway, WikiPathways WP5205
Classified as: osteoblast; osteocyte; autophagy pathway; osteoclast

This integrated pathway shows cross-talk among circadian rhythm, autophagy and osteoclast/osteoblast differentiation pathways. 
Other pathways are shown as activators and/or inhibitors of the bone remodeling process.

Diagram labels: Circadian rhythm genes; Legend; Simulation; Inhibition; Binding; Catalysis; Coexistence relation; Flow; Osteoclast; Osteoblast; Autophagophore; Autophagosome; Lysosome; Autolysosme; Osteocyte
References:
- Glister C et al. (2018) Gremlin, Noggin, Chordin and follistatin differentially modulate BMP induced suppression of androgen secretion by bovine ovarian theca cells. J Mol Endocrinol. PMID 30400042